Estradiol benzoate
KEGG compound C13444
Also called: 17-beta-Estradiol 3-benzoate

[Properties]
Formula: C25H28O3
Exact mass: 376.2038
Mol weight: 376.488

[Classification]
Animal drugs in Japan > 94  Agents for breeding > 941  Hormone preparations (except posterior-pituitary hormone and preparations) > 9414  Follicle stimulating hormone and preparations

[Comment]
Same as: D01953

[Cross-references]
CAS: 50-50-0
PubChem: 586185
ChEBI: 77006
